Benserazide
organism not stated, Comparative Toxicogenomics Database, MeSH D001545

Benserazide results in decreased activity of protein:
- DDC (PMID 1255483)
